# Acetyltransferase CD1211 (gene (GENBANK) PUTATIVE N-ACETYLTRANSFERASE, UniProt Q18B70, HMDBP12349); also called GCN5-related N-acetyltransferase, GNAT

Organism: Clostridioides difficile 630
EC: 2.3.1.-
Specific function: Catalyzes the transfer of an acetyl group from acetyl coenzyme A (AcCoA) to an acceptor substrate and releases both CoA and the acetylated product. It prefers L-threonine, L-serine and L-methionine. It can also use O-acetyl-L-serine, L-tryptophan, L-isoleucine, L-valine, L-homoserine, 7-aminocephalosporanic acid, thiamine pyrophosphate and thiamine.
Domains: Acetyltransf_1 (PF00583)

## Associated metabolites
7-Aminocephalosporanic acid

## Gene Ontology
Molecular function: N-acetyltransferase activity; transferase activity, transferring acyl groups other than amino-acyl groups

## References
PMID 16804543, PMID 23184347